Pathway: formaldehyde assimilation via RuMP pathway
Organism: Staphylococcus aureus (strain USA300)

Class: One-carbon metabolism

Sub-pathway: D-fructose 6-phosphate from D-ribulose 5-phosphate and formaldehyde
Step 1 of 2: 3-hexulose-6-phosphate synthase, gene SAUSA300_0555, UniProt Q2FJ70, EC 4.1.2.43
  D-ribulose 5-phosphate + formaldehyde = D-arabino-hex-3-ulose 6-phosphate [RHEA:25201]
  Function: Catalyzes the condensation of ribulose 5-phosphate with formaldehyde to form 3-hexulose 6-phosphate.
